EC 3.5.5.2: ricinine nitrilase (BRENDA)
Reaction: ricinine + 2 H2O = 3-Carboxy-4-methoxy-N-methyl-2-pyridone + NH3
Class: Hydrolases > Acting on carbon-nitrogen bonds, other than peptide bonds > In nitriles
KEGG pathways: Nitrogen metabolism
MetaCyc pathways: ricinine degradation

Robinson, W.G.; Hook, R.H. Ricinine nitrilase I. reaction product and substrate specificity (1964), J. Biol. Chem., 239, 4257-4262.
Organisms: Pseudomonas sp.
Substrates and products: 3-cyano-2-pyridone + H2O -> 3-carboxy-2-pyridone + NH3; 3-cyano-4-methoxy-2-pyridone + H2O -> 3-carboxy-4-methoxy-2-pyridone + NH3; N-ethyl-3-cyano-4-ethoxy-2-pyridone + H2O -> N-ethyl-3-carboxy-4-ethoxy-2-pyridone + NH3; N-ethyl-3-cyano-4-methoxy-2-pyridone + H2O -> N-ethyl-3-carboxy-4-methoxy-2-pyridone + NH3; N-methyl-3-cyano-2-pyridone + H2O -> N-methyl-3-carboxy-2-pyridone; N-methyl-3-cyano-4-ethoxy-2-pyridone + H2O -> N-methyl-3-carboxy-4-ethoxy-2-pyridone + NH3; N-methyl-3-cyano-4-methoxy-2-pyridone + H2O -> N-methyl-3-carboxy-4-methoxy-2-pyridone + NH3; ricinine + H2O -> 3-carboxy-4-methoxy-N-methyl-2-pyridone + NH3

Robinson, W.G.; Hook, R.H. Ricinine nitrilase II. purification and properties (1964), J. Biol. Chem., 239, 4257-4267.
Organisms: Pseudomonas sp.
Substrates and products: N-ethyl-3-cyano-4-methoxy-2-pyridone + H2O -> N-ethyl-3-carboxy-4-methoxy-2-pyridone + NH3; ricinine + H2O -> 3-carboxy-4-methoxy-N-methyl-2-pyridone + NH3
Inhibitors (-): diisopropyl fluorophosphate (0.3 mM); p-hydroxymercuribenzoate (0.3 mM); Sodium cyanide (29 mM)
KM: 0.019 mM for ricinine; 0.05 mM for N-ethyl-3-cyano-4-methoxy-2-pyridone
pH optimum: 7.2-9.1
pH range: 6-11

Robinson, W.G.; Hook, R.H. Ricinine nitrilase (1971), Methods Enzymol., 17, 244-248.
Organisms: Pseudomonas sp.
Substrates and products: ricinine + H2O -> 3-carboxy-4-methoxy-N-methyl-2-pyridone + NH3
Inhibitors (-): p-hydroxymercuribenzoate
KM: 0.019 mM for ricinine
Specific activity: 12 µmol/min/mg
pH optimum: 7.2-9.1